Zhuang2011 - Ecoli FBA with membrane economics (BioModels MODEL1105030000): Transport Inner Membrane (part 1 of 3)
Organism: Escherichia coli
307 reactions and 232 genes.

reaction | equation | compartment | EC | gene rule | PMID
1 2 diacylglycerol transport via flipping periplasm to cytoplasm n C120 | 1-2-Diacyl-sn-glycerol-didodecanoyl-n-C120 [periplasm] => 1-2-Diacyl-sn-glycerol-didodecanoyl-n-C120 [cytoplasm] | several | - | - | -
1 2 diacylglycerol transport via flipping periplasm to cytoplasm n C140 | 1-2-Diacyl-sn-glycerol-ditetradecanoyl-n-C140 [periplasm] => 1-2-Diacyl-sn-glycerol-ditetradecanoyl-n-C140 [cytoplasm] | several | - | - | -
1 2 diacylglycerol transport via flipping periplasm to cytoplasm n C141 | 1-2-Diacyl-sn-glycerol-ditetradec-7-enoyl-n-C141 [periplasm] => 1-2-Diacyl-sn-glycerol-ditetradec-7-enoyl-n-C141 [cytoplasm] | several | - | - | -
1 2 diacylglycerol transport via flipping periplasm to cytoplasm n C160 | 1-2-Diacyl-sn-glycerol-dihexadecanoyl-n-C160 [periplasm] => 1-2-Diacyl-sn-glycerol-dihexadecanoyl-n-C160 [cytoplasm] | several | - | - | -
1 2 diacylglycerol transport via flipping periplasm to cytoplasm n C161 | 1-2-Diacyl-sn-glycerol-dihexadec-9-enoyl-n-C161 [periplasm] => 1-2-Diacyl-sn-glycerol-dihexadec-9-enoyl-n-C161 [cytoplasm] | several | - | - | -
1 2 diacylglycerol transport via flipping periplasm to cytoplasm n C180 | 1-2-Diacyl-sn-glycerol-dioctadecanoyl-n-C180 [periplasm] => 1-2-Diacyl-sn-glycerol-dioctadecanoyl-n-C180 [cytoplasm] | several | - | - | -
1 2 diacylglycerol transport via flipping periplasm to cytoplasm n C181 | 1-2-Diacyl-sn-glycerol-dioctadec-11-enoyl-n-C181 [periplasm] => 1-2-Diacyl-sn-glycerol-dioctadec-11-enoyl-n-C181 [cytoplasm] | several | - | - | -
R Propane 1 2 diol facilitated transport periplasm | R-Propane-1-2-diol [periplasm] <=> R-Propane-1-2-diol [cytoplasm] | several | - | - | -
S Propane 1 2 diol facilitated transport periplasm | S-Propane-1-2-diol [periplasm] <=> S-Propane-1-2-diol [cytoplasm] | several | - | - | -
1 4 alpha D glucan transport via ABC system periplasm | 1-4-alpha-D-glucan [periplasm] + ATP [cytoplasm] + H2O [cytoplasm] => 1-4-alpha-D-glucan [cytoplasm] + ADP [cytoplasm] + H [cytoplasm] + Phosphate [cytoplasm] | several | - | malE and malF and malG and malK | -
2 3 diaminopropionate transport in via proton symport | 2-3-diaminopropionate [periplasm] + H [periplasm] => 2-3-diaminopropionate [cytoplasm] + H [cytoplasm] | several | - | - | -
2 Acyl sn glycero 3 phosphatidate n C120 transporter via facilitated diffusion periplasm | 2-dodecanoyl-sn-glycerol-3-phosphate [periplasm] => 2-dodecanoyl-sn-glycerol-3-phosphate [cytoplasm] | several | - | lplT | -
2 Acyl sn glycero 3 phosphatidate n C140 transporter via facilitated diffusion periplasm | 2-tetradecanoyl-sn-glycerol-3-phosphate [periplasm] => 2-tetradecanoyl-sn-glycerol-3-phosphate [cytoplasm] | several | - | lplT | -
2 Acyl sn glycero 3 phosphatidate n C141 transporter via facilitated diffusion periplasm | 2-tetradec-7-enoyl-sn-glycerol-3-phosphate [periplasm] => 2-tetradec-7-enoyl-sn-glycerol-3-phosphate [cytoplasm] | several | - | lplT | -
2 Acyl sn glycero 3 phosphatidate n C160 transporter via facilitated diffusion periplasm | 2-hexadecanoyl-sn-glycerol-3-phosphate [periplasm] => 2-hexadecanoyl-sn-glycerol-3-phosphate [cytoplasm] | several | - | lplT | -
2 Acyl sn glycero 3 phosphatidate n C161 transporter via facilitated diffusion periplasm | 2-hexadec-9-enoyl-sn-glycerol-3-phosphate [periplasm] => 2-hexadec-9-enoyl-sn-glycerol-3-phosphate [cytoplasm] | several | - | lplT | -
2 Acyl sn glycero 3 phosphatidate n C180 transporter via facilitated diffusion periplasm | 2-octadecanoyl-sn-glycerol-3-phosphate [periplasm] => 2-octadecanoyl-sn-glycerol-3-phosphate [cytoplasm] | several | - | lplT | -
2 Acyl sn glycero 3 phosphatidate n C181 transporter via facilitated diffusion periplasm | 2-octadec-11-enoyl-sn-glycerol-3-phosphate [periplasm] => 2-octadec-11-enoyl-sn-glycerol-3-phosphate [cytoplasm] | several | - | lplT | -
2 Acyl sn glycero 3 phosphoethanolamine n C120 transporter via facilitated diffusion periplasm | 2-Acyl-sn-glycero-3-phosphoethanolamine-n-C120 [periplasm] => 2-Acyl-sn-glycero-3-phosphoethanolamine-n-C120 [cytoplasm] | several | - | lplT | -
2 Acyl sn glycero 3 phosphoethanolamine n C140 transporter via facilitated diffusion periplasm | 2-Acyl-sn-glycero-3-phosphoethanolamine-n-C140 [periplasm] => 2-Acyl-sn-glycero-3-phosphoethanolamine-n-C140 [cytoplasm] | several | - | lplT | -
2 Acyl sn glycero 3 phosphoethanolamine n C141 transporter via facilitated diffusion periplasm | 2-Acyl-sn-glycero-3-phosphoethanolamine-n-C141 [periplasm] => 2-Acyl-sn-glycero-3-phosphoethanolamine-n-C141 [cytoplasm] | several | - | lplT | -
2 Acyl sn glycero 3 phosphoethanolamine n C160 transporter via facilitated diffusion periplasm | 2-Acyl-sn-glycero-3-phosphoethanolamine-n-C160 [periplasm] => 2-Acyl-sn-glycero-3-phosphoethanolamine-n-C160 [cytoplasm] | several | - | lplT | -
2 Acyl sn glycero 3 phosphoethanolamine n C161 transporter via facilitated diffusion periplasm | 2-Acyl-sn-glycero-3-phosphoethanolamine-n-C161 [periplasm] => 2-Acyl-sn-glycero-3-phosphoethanolamine-n-C161 [cytoplasm] | several | - | lplT | -
2 Acyl sn glycero 3 phosphoethanolamine n C180 transporter via facilitated diffusion periplasm | 2-Acyl-sn-glycero-3-phosphoethanolamine-n-C180 [periplasm] => 2-Acyl-sn-glycero-3-phosphoethanolamine-n-C180 [cytoplasm] | several | - | lplT | -
2 Acyl sn glycero 3 phosphoethanolamine n C181 transporter via facilitated diffusion periplasm | 2-Acyl-sn-glycero-3-phosphoethanolamine-n-C181 [periplasm] => 2-Acyl-sn-glycero-3-phosphoethanolamine-n-C181 [cytoplasm] | several | - | lplT | -
2 Acyl sn glycero 3 phosphoglycerol n C120 transporter via facilitated diffusion periplasm | 2-Acyl-sn-glycero-3-phosphoglycerol-n-C120 [periplasm] => 2-Acyl-sn-glycero-3-phosphoglycerol-n-C120 [cytoplasm] | several | - | lplT | -
2 Acyl sn glycero 3 phosphoglycerol n C140 transporter via facilitated diffusion periplasm | 2-Acyl-sn-glycero-3-phosphoglycerol-n-C140 [periplasm] => 2-Acyl-sn-glycero-3-phosphoglycerol-n-C140 [cytoplasm] | several | - | lplT | -
2 Acyl sn glycero 3 phosphoglycerol n C141 transporter via facilitated diffusion periplasm | 2-Acyl-sn-glycero-3-phosphoglycerol-n-C141 [periplasm] => 2-Acyl-sn-glycero-3-phosphoglycerol-n-C141 [cytoplasm] | several | - | lplT | -
2 Acyl sn glycero 3 phosphoglycerol n C160 transporter via facilitated diffusion periplasm | 2-Acyl-sn-glycero-3-phosphoglycerol-n-C160 [periplasm] => 2-Acyl-sn-glycero-3-phosphoglycerol-n-C160 [cytoplasm] | several | - | lplT | -
2 Acyl sn glycero 3 phosphoglycerol n C161 transporter via facilitated diffusion periplasm | 2-Acyl-sn-glycero-3-phosphoglycerol-n-C161 [periplasm] => 2-Acyl-sn-glycero-3-phosphoglycerol-n-C161 [cytoplasm] | several | - | lplT | -
2 Acyl sn glycero 3 phosphoglycerol n C180 transporter via facilitated diffusion periplasm | 2-Acyl-sn-glycero-3-phosphoglycerol-n-C180 [periplasm] => 2-Acyl-sn-glycero-3-phosphoglycerol-n-C180 [cytoplasm] | several | - | lplT | -
2 Acyl sn glycero 3 phosphoglycerol n C181 transporter via facilitated diffusion periplasm | 2-Acyl-sn-glycero-3-phosphoglycerol-n-C181 [periplasm] => 2-Acyl-sn-glycero-3-phosphoglycerol-n-C181 [cytoplasm] | several | - | lplT | -
5 Dehydro D gluconate transport via proton symport reversible periplasm | 5-Dehydro-D-gluconate [periplasm] + H [periplasm] <=> 5-Dehydro-D-gluconate [cytoplasm] + H [cytoplasm] | several | - | idnT | -
acetoacetate transport via proton symport  periplasm | Acetoacetate [periplasm] + H [periplasm] <=> Acetoacetate [cytoplasm] + H [cytoplasm] | several | - | atoE | -
acetaldehyde reversible transport periplasm | Acetaldehyde [periplasm] <=> Acetaldehyde [cytoplasm] | several | - | none (spontaneous) | -
N Acetyl D glucosamine transport via PEPPyr PTS  periplasm | N-Acetyl-D-glucosamine [periplasm] + Phosphoenolpyruvate [cytoplasm] => N-Acetyl-D-glucosamine-6-phosphate [cytoplasm] + Pyruvate [cytoplasm] | several | - | (crr and ptsG and ptsH and ptsI) or (nagE and ptsH and ptsI) | -
pyruvate reversible transport via proton symport periplasm | H [periplasm] + Pyruvate [periplasm] <=> H [cytoplasm] + Pyruvate [cytoplasm] | several | - | - | -
N acetyl D mannosamine transport via PTS  periplasm | N-Acetyl-D-mannosamine [periplasm] + Phosphoenolpyruvate [cytoplasm] => N-Acetyl-D-mannosamine-6-phosphate [cytoplasm] + Pyruvate [cytoplasm] | several | - | manX and manY and manZ and ptsH and ptsI | -
N acetylmuramate transport via PEPPyr PTS periplasm | N-Acetylmuramate [periplasm] + Phosphoenolpyruvate [cytoplasm] => N-acetylmuramate-6-phosphate [cytoplasm] + Pyruvate [cytoplasm] | several | - | crr and murP and ptsH and ptsI | -
N acetylneuraminate proton symport periplasm | N-Acetylneuraminate [periplasm] + H [periplasm] => N-Acetylneuraminate [cytoplasm] + H [cytoplasm] | several | - | nanT | -
O Acetyl L serine export via facilitated transport | O-Acetyl-L-serine [cytoplasm] => O-Acetyl-L-serine [periplasm] | several | - | eamB or eamA | -
acetate reversible transport via proton symport periplasm | Acetate [periplasm] + H [periplasm] <=> Acetate [cytoplasm] + H [cytoplasm] | several | - | - | -
NaAcetate symport periplasm | Acetate [periplasm] + Sodium [periplasm] => Acetate [cytoplasm] + Sodium [cytoplasm] | several | - | actP | -
adenine transport via proton symport reversible  periplasm | Adenine [periplasm] + H [periplasm] <=> Adenine [cytoplasm] + H [cytoplasm] | several | - | xanP | -
adenosine transport in via proton symport periplasm | Adenosine [periplasm] + H [periplasm] => Adenosine [cytoplasm] + H [cytoplasm] | several | - | nupG or nupC | -
adenosine transport in via proton symport reversible periplasm | Adenosine [periplasm] + H [periplasm] <=> Adenosine [cytoplasm] + H [cytoplasm] | several | - | xapB | -
Adenosylcobalamin transport via ABC system periplasm | Adenosylcobalamin [periplasm] + ATP [cytoplasm] + H2O [cytoplasm] => Adenosylcobalamin [cytoplasm] + ADP [cytoplasm] + H [cytoplasm] + Phosphate [cytoplasm] | several | - | btuC and btuD and btuF | -
2 oxoglutarate reversible transport via symport periplasm | 2-Oxoglutarate [periplasm] + H [periplasm] <=> 2-Oxoglutarate [cytoplasm] + H [cytoplasm] | several | - | kgtP | -
D alanyl D alanine DalaDala transport via ABC system periplasm | D-Alanyl-D-alanine [periplasm] + ATP [cytoplasm] + H2O [cytoplasm] => ADP [cytoplasm] + D-Alanyl-D-alanine [cytoplasm] + H [cytoplasm] + Phosphate [cytoplasm] | several | - | (ddpA and ddpB and ddpC and ddpD and ddpF) or (dppA and dppB and dppC and dppD and dppF) | -
L alanine transport via ABC system periplasm | L-Alanine [periplasm] + ATP [cytoplasm] + H2O [cytoplasm] => ADP [cytoplasm] + L-Alanine [cytoplasm] + H [cytoplasm] + Phosphate [cytoplasm] | several | - | livF and livG and livH and livJ and livM | -
L alanine transport in via proton symport periplasm | L-Alanine [periplasm] + H [periplasm] => L-Alanine [cytoplasm] + H [cytoplasm] | several | - | cycA | -
L alanine transport in via sodium symport periplasm | L-Alanine [periplasm] + Sodium [periplasm] => L-Alanine [cytoplasm] + Sodium [cytoplasm] | several | - | yaaJ | -
allantoin transport in via proton symport periplasm | Allantoin [periplasm] + H [periplasm] <=> Allantoin [cytoplasm] + H [cytoplasm] | several | - | allW | -
D allose transport via ABC system periplasm | D-Allose [periplasm] + ATP [cytoplasm] + H2O [cytoplasm] => ADP [cytoplasm] + D-Allose [cytoplasm] + H [cytoplasm] + Phosphate [cytoplasm] | several | - | alsA and alsB and alsC | -
aerobactin transport via ABC system periplasm | Aerobactin [periplasm] + ATP [cytoplasm] + H2O [cytoplasm] => ADP [cytoplasm] + Aerobactin [cytoplasm] + H [cytoplasm] + Phosphate [cytoplasm] | several | - | fhuB and fhuC and fhuD | -
L ascorbate transport via PEPPyr PTS periplasm | L-Ascorbate [periplasm] + Phosphoenolpyruvate [cytoplasm] => L-ascorbate-6-phosphate [cytoplasm] + Pyruvate [cytoplasm] | several | - | ptsH and ptsI and ulaC and ulaB and ulaA | -
L asparagine transport via ABC system periplasm | L-Asparagine [periplasm] + ATP [cytoplasm] + H2O [cytoplasm] => ADP [cytoplasm] + L-Asparagine [cytoplasm] + H [cytoplasm] + Phosphate [cytoplasm] | several | - | - | -
L asparagine reversible transport via proton symport periplasm | L-Asparagine [periplasm] + H [periplasm] <=> L-Asparagine [cytoplasm] + H [cytoplasm] | several | - | ansP | -
arsenite efflux via ATP hydrolysis periplasm | arsenite [cytoplasm] + ATP [cytoplasm] + H2O [cytoplasm] => ADP [cytoplasm] + arsenite [periplasm] + H [cytoplasm] + Phosphate [cytoplasm] | several | 3.6.3.16 | arsB | -
L aspartate transport via ABC system periplasm | L-Aspartate [periplasm] + ATP [cytoplasm] + H2O [cytoplasm] => ADP [cytoplasm] + L-Aspartate [cytoplasm] + H [cytoplasm] + Phosphate [cytoplasm] | several | 3.6.3.21 | gltI and gltJ and gltK and gltL | -
Aspartate transport via proton symport 2 H  periplasm | L-Aspartate [periplasm] + 2 H [periplasm] => L-Aspartate [cytoplasm] + 2 H [cytoplasm] | several | - | dctA | -
L asparate transport via proton symport 3 H  periplasm | L-Aspartate [periplasm] + 3 H [periplasm] => L-Aspartate [cytoplasm] + 3 H [cytoplasm] | several | - | dcuA or dcuB | -
L aspartate transport in via proton symport periplasm | L-Aspartate [periplasm] + H [periplasm] => L-Aspartate [cytoplasm] + H [cytoplasm] | several | - | gltP | -
beta alanine transport in via proton symport periplasm | beta-Alanine [periplasm] + H [periplasm] => beta-Alanine [cytoplasm] + H [cytoplasm] | several | - | cycA | -
butanesulfonate transport via ABC system periplasm | ATP [cytoplasm] + butanesulfonate [periplasm] + H2O [cytoplasm] => ADP [cytoplasm] + butanesulfonate [cytoplasm] + H [cytoplasm] + Phosphate [cytoplasm] | several | - | (ssuA and ssuB and ssuC) or (tauA and tauB and tauC) | -
Butyrate transport via proton symport reversible periplasm | Butyrate-n-C40 [periplasm] + H [periplasm] <=> Butyrate-n-C40 [cytoplasm] + H [cytoplasm] | several | - | atoE | -
Cobinamide transport via ABC system uptake periplasm | ATP [cytoplasm] + Cobinamide [periplasm] + H2O [cytoplasm] => ADP [cytoplasm] + Cobinamide [cytoplasm] + H [cytoplasm] + Phosphate [cytoplasm] | several | 3.6.3.33 | btuC and btuD and btuF | -
Cob 1 alamin transport via ABC system periplasm | ATP [cytoplasm] + Cob-I-alamin [periplasm] + H2O [cytoplasm] => ADP [cytoplasm] + Cob-I-alamin [cytoplasm] + H [cytoplasm] + Phosphate [cytoplasm] | several | 3.6.3.33 | btuC and btuD and btuF | -
L Cysteinylglycine Cys Gly transport via ABC system periplasm | ATP [cytoplasm] + Cys-Gly [periplasm] + H2O [cytoplasm] => ADP [cytoplasm] + Cys-Gly [cytoplasm] + H [cytoplasm] + Phosphate [cytoplasm] | several | - | dppA and dppB and dppC and dppD and dppF | -
choline transport via ABC system periplasm | ATP [cytoplasm] + Choline [periplasm] + H2O [cytoplasm] => ADP [cytoplasm] + Choline [cytoplasm] + H [cytoplasm] + Phosphate [cytoplasm] | several | - | yehW and yehX and yehY and osmF | -
choline transport via proton symport periplasm | Choline [periplasm] + H [periplasm] => Choline [cytoplasm] + H [cytoplasm] | several | - | betT or yeaV | -
CO2 transporter via diffusion periplasm | CO2 [periplasm] <=> CO2 [cytoplasm] | several | - | none (spontaneous) | -
coprogen transport via ABC system periplasm | ATP [cytoplasm] + coprogen [periplasm] + H2O [cytoplasm] => ADP [cytoplasm] + coprogen [cytoplasm] + H [cytoplasm] + Phosphate [cytoplasm] | several | - | fhuB and fhuC and fhuD | -
L carnitine transport via ABC system periplasm | ATP [cytoplasm] + L-Carnitine [periplasm] + H2O [cytoplasm] => ADP [cytoplasm] + L-Carnitine [cytoplasm] + H [cytoplasm] + Phosphate [cytoplasm] | several | - | proV and proW and proX | -
L carnitine outward transport H antiport | L-Carnitine [periplasm] + H [periplasm] <=> L-Carnitine [cytoplasm] + H [cytoplasm] | several | - | proP | -
Carnitinebutyrobetaine antiporter periplasm | L-Carnitine [periplasm] + gamma-butyrobetaine [cytoplasm] => L-Carnitine [cytoplasm] + gamma-butyrobetaine [periplasm] | several | - | caiT | -
cytosine transport in via proton symport periplasm | Cytosine [periplasm] + H [periplasm] => Cytosine [cytoplasm] + H [cytoplasm] | several | - | codB | -
crotonobetaine transport via ABC system periplasm | ATP [cytoplasm] + crotonobetaine [periplasm] + H2O [cytoplasm] => ADP [cytoplasm] + crotonobetaine [cytoplasm] + H [cytoplasm] + Phosphate [cytoplasm] | several | - | proV and proW and proX | -
cronobetaine outward transport H antiport | crotonobetaine [periplasm] + H [periplasm] <=> crotonobetaine [cytoplasm] + H [cytoplasm] | several | - | proP | -
Cyanate transport via proton symport periplasm | Cyanate [periplasm] + H [periplasm] => Cyanate [cytoplasm] + H [cytoplasm] | several | - | cynX | -
D cysteine uptake via ABC system periplasm | ATP [cytoplasm] + D-Cysteine [periplasm] + H2O [cytoplasm] => ADP [cytoplasm] + D-Cysteine [cytoplasm] + H [cytoplasm] + Phosphate [cytoplasm] | several | - | - | -
cytidine transport in via proton symport periplasm | Cytidine [periplasm] + H [periplasm] => Cytidine [cytoplasm] + H [cytoplasm] | several | - | nupG or nupC | -
cytidine transport in via proton symport reversible periplasm | Cytidine [periplasm] + H [periplasm] <=> Cytidine [cytoplasm] + H [cytoplasm] | several | - | xapB | -
deoxyadenosine transport in via proton symport periplasm | Deoxyadenosine [periplasm] + H [periplasm] => Deoxyadenosine [cytoplasm] + H [cytoplasm] | several | - | nupC or nupG | -
D alanine transport in via proton symport periplasm | D-Alanine [periplasm] + H [periplasm] => D-Alanine [cytoplasm] + H [cytoplasm] | several | - | cycA | -
M diaminopimelic acid ABC transport periplasm | meso-2-6-Diaminoheptanedioate [periplasm] + ATP [cytoplasm] + H2O [cytoplasm] => meso-2-6-Diaminoheptanedioate [cytoplasm] + ADP [cytoplasm] + H [cytoplasm] + Phosphate [cytoplasm] | several | - | - | -
deoxycytidine transport in via proton symport periplasm | Deoxycytidine [periplasm] + H [periplasm] => Deoxycytidine [cytoplasm] + H [cytoplasm] | several | - | nupG or nupC | -
2 dehydro 3 deoxy D gluconate transport via proton symport reversible periplasm | 2-Dehydro-3-deoxy-D-gluconate [periplasm] + H [periplasm] <=> 2-Dehydro-3-deoxy-D-gluconate [cytoplasm] + H [cytoplasm] | several | - | kdgT | -
deoxyguanosine transport in via proton symport periplasm | Deoxyguanosine [periplasm] + H [periplasm] => Deoxyguanosine [cytoplasm] + H [cytoplasm] | several | - | nupG | -
Dihydroxyacetone transport via facilitated diffusion periplasm | Dihydroxyacetone [periplasm] <=> Dihydroxyacetone [cytoplasm] | several | - | - | -
deoxyinosine transport in via proton symport periplasm | Deoxyinosine [periplasm] + H [periplasm] => Deoxyinosine [cytoplasm] + H [cytoplasm] | several | - | nupG | -
D serine transport in via proton symport periplasm | H [periplasm] + D-Serine [periplasm] => H [cytoplasm] + D-Serine [cytoplasm] | several | - | cycA | -
deoxyuridine transport in via proton symport periplasm | Deoxyuridine [periplasm] + H [periplasm] => Deoxyuridine [cytoplasm] + H [cytoplasm] | several | - | nupC or nupG | -
D lactate transport via proton symport periplasm | H [periplasm] + D-Lactate [periplasm] <=> H [cytoplasm] + D-Lactate [cytoplasm] | several | - | lldP or glcA | -
ethanolamine transport in via proton symport | Ethanolamine [periplasm] + H [periplasm] => Ethanolamine [cytoplasm] + H [cytoplasm] | several | - | - | -
ethanesulfonate transport via ABC system periplasm | ATP [cytoplasm] + ethanesulfonate [periplasm] + H2O [cytoplasm] => ADP [cytoplasm] + ethanesulfonate [cytoplasm] + H [cytoplasm] + Phosphate [cytoplasm] | several | - | ssuA and ssuB and ssuC | -
ethanol reversible transport via proton symport periplasm | Ethanol [periplasm] + H [periplasm] <=> Ethanol [cytoplasm] + H [cytoplasm] | several | - | - | -
Fructose 6 phosphate transport via phosphate antiport periplasm | D-Fructose-6-phosphate [periplasm] + 2 Phosphate [cytoplasm] => D-Fructose-6-phosphate [cytoplasm] + 2 Phosphate [periplasm] | several | - | uhpT | -
formaldehyde transport via diffusion periplasm | Formaldehyde [periplasm] <=> Formaldehyde [cytoplasm] | several | - | none (spontaneous) | -
enterochelin transport secretion | Enterochelin [cytoplasm] + H [periplasm] => Enterochelin [periplasm] + H [cytoplasm] | several | - | entS | -
Fructoselysine transport via proton symport periplasm | fructoselysine [periplasm] + H [periplasm] => fructoselysine [cytoplasm] + H [cytoplasm] | several | - | frlA | -
D fructuronate transport via proton symport reversible periplasm | D-Fructuronate [periplasm] + H [periplasm] <=> D-Fructuronate [cytoplasm] + H [cytoplasm] | several | - | gntP | -
Fructose transport via PEPPyr PTS f6p generating  periplasm | D-Fructose [periplasm] + Phosphoenolpyruvate [cytoplasm] => D-Fructose-6-phosphate [cytoplasm] + Pyruvate [cytoplasm] | several | - | manX and manY and manZ and ptsH and ptsI | -
D fructose transport via PEPPyr PTS periplasm | D-Fructose [periplasm] + Phosphoenolpyruvate [cytoplasm] => D-Fructose-1-phosphate [cytoplasm] + Pyruvate [cytoplasm] | several | - | fruA and fruB and ptsH and ptsI | -
L fucose transport via proton symport periplasm | L-Fucose [periplasm] + H [periplasm] <=> L-Fucose [cytoplasm] + H [cytoplasm] | several | - | fucP | -
Fumarate transport via proton symport 2 H  periplasm | Fumarate [periplasm] + 2 H [periplasm] => Fumarate [cytoplasm] + 2 H [cytoplasm] | several | - | dctA | -